S-(+)-linalool synthase (TPS14, UniProt Q84UV0)

Organism: Arabidopsis thaliana
Cofactors: Magnesium
EC: 4.2.3.25

Function:
S-(+)-linalool synthase is an enzyme found in the chloroplast that catalyzes a reaction in monoterpenoid biosynthesis whereby geranyl diphosphate is converted into (+)-linalool. It requires either magnesium or manganese ions as cofactors.

Reactions catalysed:
Geranyl-PP + Water => D-Linalool + Pyrophosphate